LTBR
Type: protein
Organism: Homo sapiens
Identifier: P36941
Protein name: Tumor necrosis factor receptor superfamily member 3

Curated causal relations that act on it:
LTA (Lymphotoxin-alpha) up-regulates LTBR by binding.
  Evidence (PMID 7995952; Homo sapiens): These experiments point toward the lt-alpha 1/beta 2 complex as the predominant membrane form of lt on the lymphocyte surface, and this complex is the primary ligand for the lt-beta receptor.

LTB (Lymphotoxin-beta) up-regulates the activity of LTBR by binding.
  Evidence (PMID 7995952; Homo sapiens, T-lymphocyte, ovary): These experiments point toward the lt-alpha 1/beta 2 complex as the predominant membrane form of lt on the lymphocyte surface, and this complex is the primary ligand for the lt-beta receptor.

WWTR1 (WW domain-containing transcription regulator protein 1) increases the expression of LTBR by transcriptional regulation (indirect).
  Evidence (PMID 22470139; Homo sapiens, colorectal cancer cell): Efficient knockdown of WWTR1, demonstrated by quantitative real-time PCR, led to upregulation of ASNS and downregulation of SMAD3, LTBR, BAX and BAK1 in WWTR1 knockdown cells, suggesting that these genes may be involved in the repression of cell proliferation.